Caption: Kv1.3 regulates cell proliferation independently from ion conductance: the «voltage sensor model». Changes in the plasma membrane potential, that occur during cell cycle progression or upon application of external stimuli, induce a conformational change in Kv1.3 due to its voltage-sensor domain. Because Kv1.3 interacts with other proteins in large complexes (the so-called Kv1.3 channelosome), these conformational changes translate into phosphorylation of the C-terminus of Kv1.3 and activation of pro-proliferative signal transduction cascades, including integrin and growth factor receptor (GFR) signaling. These events result in activation of Ras, which activates the Raf/Mitogen-activated protein kinase kinase (MEK)/Extracellular signal-Regulated Kinase (ERK) pathway, finally leading to proliferation mediated by different downstream transcription factors (TF) such as c-Myc (). This figure was created using images from Servier Medical Art (http://smart.servier.com). Servier Medical Art by Servier is licensed under a Creative Commons Attribution 3.0 Unported License.
Paper: Voltage-Gated Potassium Channels as Regulators of Cell Death. Magdalena Bachmann, et al. Front Cell Dev Biol. 2020;8:611853. PMC7767978, F3
Pathway figure: Kv1.3 regulates cell proliferation independently from ion conductance: the «voltage sensor model»
